MNXR113734: nitroalkane:oxygen oxidoreductase

Reaction: nitrite + H2O2 + Ketone = O2 + a nitroalkane + H2O
Not balanced or not checked.
EC numbers: 1.7.3.1 (nitroalkane oxidase)

The same reaction in each source database:
- KEGG R10389 (nitroalkane:oxygen oxidoreductase): Nitroalkane + H2O + Oxygen <=> Ketone + Nitrite + Hydrogen peroxide
